Subunit: TREM2
Organism: Homo sapiens

Complexes listed under this subunit:
1. TREM2 x2 [PDB; PDB:8t59, PDB:5ud7, PDB:6y6c, PDB:8t51, PDB:5eli, PDB:6yye, PDB:6b8o, PDB:5ud8]